Pathway: protein neddylation
Organism: Rattus norvegicus (Rat)

Class: Protein modification

Member: NEDD8-activating enzyme E1 regulatory subunit, gene Nae1, UniProt Q9Z1A5
  Regulation: Binding of TP53BP2 to the regulatory subunit NAE1 decreases neddylation activity.
  Location: Cell membrane
  Function: Regulatory subunit of the dimeric UBA3-NAE1 E1 enzyme. E1 activates NEDD8 by first adenylating its C-terminal glycine residue with ATP, thereafter linking this residue to the side chain of the catalytic cysteine, yielding a NEDD8-UBA3 thioester and free AMP. E1 finally transfers NEDD8 to the catalytic cysteine of UBE2M. Necessary for cell cycle progression through the S-M checkpoint. Overexpression of NAE1 causes apoptosis through deregulation of NEDD8 conjugation (PubMed:14557245). The covalent attachment of NEDD8 to target proteins is known as 'neddylation' and the process is involved in the regulation of cell growth, viability and development.
Member: NEDD8-activating enzyme E1 catalytic subunit, gene Uba3, UniProt Q99MI7, EC 6.2.1.64
  ATP + [NEDD8 protein] + [E1 NEDD8-activating enzyme]-L-cysteine = AMP + diphosphate + [E1 NEDD8-activating enzyme]-S-[NEDD8 protein]-yl-L-cysteine.
  Regulation: Binding of TP53BP2 to the regulatory subunit NAE1 decreases activity.
Member: NEDD8-conjugating enzyme UBE2F, gene Ube2f, UniProt Q5U203, EC 2.3.2.34
  [E1 NEDD8-activating enzyme]-S-[NEDD8 protein]-yl-L-cysteine + [E2 NEDD8-conjugating enzyme]-L-cysteine = [E1 NEDD8-activating enzyme]-L-cysteine + [E2 NEDD8-conjugating enzyme]-S-[NEDD8-protein]-yl-L-cysteine.
  Evidence for the pathway: by similarity
